MNXR168627: methanol--corrinoid protein Co-methyltransferase

Reaction: Co(I)-[methanol-specific corrinoid protein] (MNXM1563281) + methanol (MNXM729799) = methyl-Co(III)-[methanol-specific corrinoid protein] (MNXM1563282) + H2O (WATER)
Not balanced or not checked.
Compounds:
- Co(I)-[methanol-specific corrinoid protein] (MNXM1563281; rheaG:17570)
- methanol (MNXM729799; chebi:17790), CH4O, charge 0, SMILES [H]OC([H])([H])[H]
- methyl-Co(III)-[methanol-specific corrinoid protein] (MNXM1563282; rheaG:17571)
- H2O (WATER; mnx:WATER), H2O, charge 0, SMILES [H]O[H]
EC numbers: 2.1.1.90 (methanol--corrinoid protein Co-methyltransferase)

The same reaction in each source database:
- Rhea 45204: Co(I)-[methanol-specific corrinoid protein] + methanol + H(+) = methyl-Co(III)-[methanol-specific corrinoid protein] + H2O
